Organism: Bos taurus
Type: enzyme
General function: Energy production and conversion

Associated metabolites
L-Glutamic acid; Malonic acid; D-Glutamic acid

Protein: SLC1A6 protein (gene SLC1A6, UniProt A6H774, BMDBP02100)